Category: Pancreatic duct epithalial cells
Organism: Homo sapiens
Source: Exocarta, tissue

Members (5):
1. ACTB, CD63, CD81, CD9, SDCBP